The PAT Intramembrane Chaperone Complex (PAT) Family (TC 8.A.142)

Transporter Classification Database family. Class 8: Accessory Factors Involved in Transport; subclass 8.A: Auxiliary transport proteins.

The PAT Intramembrane Chaperone Complex (PAT) Family In eukaryotes, the majority of membrane proteins are inserted, modified and folded in the endoplasmic reticulum (ER). Very little is known about how multi-spanning membrane proteins with several TMSs are assembled within the membrane. During the assembly of TMSs, interactions between polar or charged amino acids typically stabilize the final folded configuration. TMSs with hydrophilic amino acyl residues are chaperoned during the co-translational biogenesis. Chitwood and Hegde 2020 identified the PAT complex, an abundant obligate heterodimer of the widely conserved ER-resident membrane proteins CCDC47 and Asterix. The PAT complex engages nascent TMSs that contain unshielded hydrophilic side chains within the lipid bilayer, and it disengages concomitant with substrate folding. Cells that lack either subunit of the PAT complex show reduced biogenesis of numerous multi-spanning membrane proteins. Thus, the PAT complex is an intramembrane chaperone that protects TMSs during assembly to minimize misfolding of multi-spanning membrane proteins and maintain cellular protein homeostasis. The regulatory network and targeted interventions for CCDC family members in tumor pathogenesis have been reviewed (Liu et al. 2023).